AMP biosynthesis via de novo pathway in Escherichia coli (strain 55989 / EAEC)

Class: Purine metabolism

Sub-pathway: AMP from IMP
Step 1 of 2: Adenylosuccinate synthetase, gene purA (EC55989_4732), UniProt B7LC36, EC 6.3.4.4
  IMP + L-aspartate + GTP = N(6)-(1,2-dicarboxyethyl)-AMP + GDP + phosphate + 2 H(+) [RHEA:15753]
  Cofactors: Mg(2+)
  Location: Cytoplasm
  Function: Plays an important role in the de novo pathway of purine nucleotide biosynthesis. Catalyzes the first committed step in the biosynthesis of AMP from IMP.
  Evidence for the pathway: by sequence model
